HYPOTHESIS: At3g13740 and At1g55140 (COG1939: Ribonuclease III family protein) are involved in some aspect of RNA metabolism, potentially in an unknown modification of rRNA in chloroplast

This SS encodes a group of hypothetical genes, which cluster with Cysteinyl-tRNA synthetase and Serine acetyltransferase in Firmicutes and cyanobacteria. Two slightly different forms of this cluster can be distinguished. In Firmicutes (variant code 1) this cluster generally consists of the following PEGs:

Serine acetyltransferase (EC 2.3.1.30)
Cysteinyl-tRNA synthetase (EC 6.1.1.16)
COG1939: Ribonuclease III family protein
TrmH family tRNA/rRNA methyltransferase YacO (EC 2.1.1.-)
Hypothetical protein DUF901
Hypothetical protein DUF194, DegV family
RNA polymerase sporulation specific sigma factor SigH
Hypothetical protein, Spy1939 homolog

In cyanobacteria (variant code 2) the orthologous cluster contains:

COG1939: Ribonuclease III family protein
TrmH family tRNA/rRNA methyltransferase YacO (EC 2.1.1.-)
Hypothetical protein DUF901
Putative anti-sigma factor antagonist
Hypothetical protein, Slr0957 homolog
Note, that in cyanobacteria the cluster does NOT include Serine acetyltransferase (SerAT) or Cysteinyl-tRNA synthetase (Cys)

A minimal form of this cluster (variant code 3) consisting of only:
COG1939: Ribonuclease III family protein
TrmH family tRNA/rRNA methyltransferase YacO (EC 2.1.1.-)
is present in a few organisms. It may or may not include SerAT and Cys.

The functions of these genes are unknown

These are the curators' notes on the SEED subsystem Conserved gene cluster possibly involved in RNA metabolism.